NRD1: innate immunity interactions
Curated in InnateDB. Organism: Homo sapiens.

- ZNF707 interacts with NRD1 (physical association). anti tag coimmunoprecipitation, epithelial cell, embryonic kidney cell line, PMID 26186194